Oxytocin receptor signalling system and breast cancer: a critical review
The oxytocin receptor signalling system and breast cancer: a critical review. Huiping Liu, et al. Oncogene. 2020;39(37):5917-5932. PMC7483001, F2

Upon agonist binding: (1) OTR signals via G proteins—the classic signalling route for Gαq/11 is activation of phospholipase C (PLC) thereby triggering phosphoinositide hydrolysis, calcium mobilisation and protein kinase A (PKA) activation. Gαs activates adenylate cyclase (AC), which in turn increases cAMP production, leading to the activation of cAMP-dependent PKA. The OTR/Gαspathway (dashed lines) is not fully confirmed yet and requires further study. The classical signalling pathway for Gαi is inhibition of AC which leads to a decreased cAMP production and decreased PKA activity. (2) In addition, OTR can be phosphorylated at the C-terminus or at intracellular loops by GPCR kinases (GRK). (3) Once phosphorylated, OTR loses its affinity for the G proteins and gains affinity for β-arrestins. β-arrestins bound to OTR prevent further coupling of G proteins, a process known as desensitisation. (4) β-arrestins, through their interaction with clathrin and adaptor protein 2 (AP-2), target phosphorylated OTRs for endocytosis via clathrin-coated pits by scaffolding proteins of the internalisation machinery. (5) OTR can also activate β-arrestin-dependent signalling pathways. (6) Internalised OTRs move into early endosomes, of which some are sorted into recycling endosomes, where the ligand is metabolised and the receptors are dephosphorylated and recycled back to the cell surface (7), while others are sorted to late endosomes/lysosomes for degradation (8).
